Caption: Biosynthetic pathway of spinosyn A (1). SpnA–E: polyketide synthases; SpnJ: flavin-dependent dehydrogenase; SpnM: dehydrase; SpnF: [4+2]-cyclase; SpnG: rhamnosyltransferase; SpnH, SpnI and SpnK: methyltransferases; SpnP: forosaminyltransferase.
Paper: Evidence for an Enzyme Catalyzed Rauhut-Currier Reaction during the Biosynthesis of Spinosyn A. Sei-hyun Choi, et al. J Am Chem Soc. ;143(48):20291-20295. PMC8665079, F1
Pathway figure: Evidence for an Enzyme Catalyzed Rauhut-Currier Reaction during the Biosynthesis of Spinosyn A
